Compound: 11-Oxosteroid
KEGG compound C01985

## Reactions
- 11beta-Hydroxysteroid + NADP+ <=> 11-Oxosteroid + NADPH + H+ (R03203, EC 1.1.1.146)

## Comment
- Generic compound in reaction hierarchy

## Cross-references
- PubChem: 5082
- ChEBI: 47787
